Organism: Frankia alni (strain DSM 45986 / CECT 9034 / ACN14a)

Sub-pathway: AMP from IMP
Step 1 of 2: Adenylosuccinate synthetase, gene purA (FRAAL6660), UniProt Q0RBA3, EC 6.3.4.4
  IMP + L-aspartate + GTP = N(6)-(1,2-dicarboxyethyl)-AMP + GDP + phosphate + 2 H(+) [RHEA:15753]
  Cofactors: Mg(2+)
  Location: Cytoplasm
  Function: Plays an important role in the de novo pathway of purine nucleotide biosynthesis. Catalyzes the first committed step in the biosynthesis of AMP from IMP.
  Evidence for the pathway: by sequence model

Pathway: AMP biosynthesis via de novo pathway (purine metabolism) in Frankia alni (strain DSM 45986 / CECT 9034 / ACN14a).
